BRS3: innate immunity interactions
Curated in InnateDB. Organism: Homo sapiens.

- HSF1 physically associates with BRS3 promoter (physical association; BRS3 DNA). chromatin immunoprecipitation assay, epithelial cell of lung, lung, PMID 17355223
- HSF1 physically associates with BRS3 promoter (physical association; BRS3 DNA). electrophoretic mobility supershift assay, epithelial cell of lung, lung, PMID 17355223
- MTF1 physically associates with BRS3 promoter (physical association; BRS3 DNA). chromatin immunoprecipitation assay, epithelial cell of lung, lung, PMID 17355223
- MTF1 physically associates with BRS3 promoter (physical association; BRS3 DNA). electrophoretic mobility supershift assay, epithelial cell of lung, lung, PMID 17355223
- PPARA physically associates with BRS3 promoter (physical association; BRS3 DNA). chromatin immunoprecipitation assay, epithelial cell of lung, lung, PMID 17355223
- PPARA physically associates with BRS3 promoter (physical association; BRS3 DNA). electrophoretic mobility supershift assay, epithelial cell of lung, lung, PMID 17355223
- TFAP2A physically associates with BRS3 promoter (physical association; BRS3 DNA). chromatin immunoprecipitation assay, epithelial cell of lung, lung, PMID 17355223
- TFAP2A physically associates with BRS3 promoter (physical association; BRS3 DNA). electrophoretic mobility supershift assay, epithelial cell of lung, lung, PMID 17355223